Type: protein
Organism: Homo sapiens

Curated causal relations that act on it:
1. ERK1/2 (protein family: MAPK3, MAPK1) up-regulates the activity of [this protein] by phosphorylation.
  Evidence (PMID 15133517; in vitro; inferred from 70% family members): To identify the phosphorylated residue, we introduced a serine-to-alanine substitution at residues 294 and 326 and a threonine-to-alanine substitution at residue 331 in [this protein](291–356). Erk1 phosphorylated S294A and T331A, but not S326A (Fig. 4b), indicating that Ser326 is the bona fide MAP kinase target.
2. Gbeta (protein family: GNB5, GNB3, GNB1, GNB2, GNB4) up-regulates the activity of [this protein] by phosphorylation.
  Evidence (PMID 15133517; in vitro; inferred from 70% family members): To identify the phosphorylated residue, we introduced a serine-to-alanine substitution at residues 294 and 326 and a threonine-to-alanine substitution at residue 331 in [this protein](291–356). Erk1 phosphorylated S294A and T331A, but not S326A (Fig. 4b), indicating that Ser326 is the bona fide MAP kinase target.
3. MAPK1 (Mitogen-activated protein kinase 1) up-regulates the activity of [this protein] by phosphorylation at Ser46 (SASGSAFsPYPGSAA), Ser64 (QAATGFGsPLQYSAD).
  Evidence (PMID 15133517; in vitro): We tested the transcriptional properties of [this protein] by dividing it into amino- and carboxy terminal parts and found that Mek1-mediated phosphorylation activates and derepresses the amino and carboxyl parts, respectively. When Ser46 and Ser65 were mutated to alanine (S46A and S65A), phosphorylation was reduced, whereas substitution of Ser83 and Ser103 (S83A and S103A) did not affect phosphorylation.
4. MAPK3 (Mitogen-activated protein kinase 3) up-regulates the activity of [this protein] by phosphorylation at Ser325 (PGAPPPAsKPKLWSL), Ser317 (TPQGSRTsPGAPPPA).
  Evidence (PMID 15133517; in vitro): To identify the phosphorylated residue, we introduced a serine-to-alanine substitution at residues 294 and 326 and a threonine-to-alanine substitution at residue 331 in [this protein](291–356). Erk1 phosphorylated S294A and T331A, but not S326A (Fig. 4b), indicating that Ser326 is the bona fide MAP kinase target.

Regulated entity: IRX2
Identifier: Q9BZI1
Protein name: Iroquois-class homeodomain protein IRX-2